Reaction: keto-D-fructose (MNXM1363863) + a ubiquinone (MNXM731778) = a ubiquinol (MNXM732273) + 5-dehydro-D-fructose (MNXM855)
Not balanced or not checked.

The same reaction in each source database:
- MetaCyc: keto-D-fructose + a ubiquinone => a ubiquinol + 5-dehydro-D-fructose

Names: fructose 5-dehydrogenase
EC numbers: 1.1.5.14 (fructose 5-dehydrogenase)
Source identifiers: MetaCyc FRUCTOSE-5-DEHYDROGENASE-RXN
MetaNetX MNXR196504
